MNXR165891: beta-glucuronidase

Reaction: a beta-D-glucuronoside (MNXM10548) + H2O (WATER) = D-glucuronate (MNXM1105765) + an alcohol
Not balanced or not checked.
Compounds:
- a beta-D-glucuronoside (MNXM10548; chebi:83411), C6H8O7*, charge -1, SMILES [*]O[C@@H]1O[C@H](C(=O)[O-])[C@@H](O)[C@H](O)[C@H]1O
- H2O (WATER; mnx:WATER), H2O, charge 0, SMILES [H]O[H]
- D-glucuronate (MNXM1105765; chebi:58720), C6H9O7, charge -1, SMILES O=C([O-])[C@H]1OC(O)[C@H](O)[C@@H](O)[C@@H]1O
- an alcohol (named as in the source reaction)
EC numbers: 3.2.1.31 (beta-glucuronidase)

The same reaction in each source database:
- Rhea 17633: a beta-D-glucuronoside + H2O = D-glucuronate + an alcohol
